One subsystem of iECs_1301, a genome-scale metabolic model of Escherichia coli O157:H7 str. Sakai: 125 reactions and 73 genes.

1. Silver transport out via proton antiport
   Silver [cytosol] + H+ [extracellular space] => Silver [extracellular space] + H+ [cytosol]
   Genes: ECs0610 and ECs0611 and ECs0612 and ECs0613

2. Aerobactin reductase
   2 Aerobactin + FADH2 => 2 Aerobactin minus Fe3 + FAD + 2 Fe2+ + 2 H+  (cytosol)

3. Aerobactin secretion (to periplasm)
   Aerobactin minus Fe3 [cytosol] + H+ [periplasm] => Aerobactin minus Fe3 [periplasm] + H+ [cytosol]

4. Iron (Fe+2) transport out via proton antiport (periplasm)
   Fe2+ [cytosol] + H+ [periplasm] => Fe2+ [periplasm] + H+ [cytosol]
   Genes: ECs4840

5. Iron (+2) transport in via permease (no H+)
   Fe2+ [periplasm] => Fe2+ [cytosol]
   Genes: ECs3928

6. Ferroxidase, EC 1.16.3.1
   4 Fe2+ + 4 H+ + O2 => 4 Iron (Fe3+) + 2 H2O  (periplasm)
   Genes: ECs0127

7. Iron (III) transport via ABC system (periplasm to cytoplasm), EC 3.6.3.30
   ATP [cytosol] + Iron (Fe3+) [periplasm] + H2O [cytosol] => ADP [cytosol] + Iron (Fe3+) [cytosol] + H+ [cytosol] + Phosphate [cytosol]

8. Iron (II) transport via ABC system (periplasm)
   ATP [cytosol] + Fe2+ [periplasm] + H2O [cytosol] => ADP [cytosol] + Fe2+ [cytosol] + H+ [cytosol] + Phosphate [cytosol]
   Genes: ECs4251

9. Iron (II) transport in via proton symport (periplasm)
   Fe2+ [periplasm] + H+ [periplasm] => Fe2+ [cytosol] + H+ [cytosol]
   Genes: ECs3271

10. Aerobactin reductase
   2 Aerobactin + Reduced FMN => 2 Aerobactin minus Fe3 + 2 Fe2+ + FMN + 2 H+  (cytosol)

11. Aerobactin reductase
   2 Aerobactin + Reduced riboflavin => 2 Aerobactin minus Fe3 + 2 Fe2+ + 2 H+ + Riboflavin  (cytosol)

12. Aerobactin Fe-loading reaction (spontaneous)
   Aerobactin minus Fe3 + Iron (Fe3+) => Aerobactin  (extracellular space)
   Genes: none (spontaneous)

13. Calcium (Ca+2) transport out via proton antiport (periplasm)
   Calcium [cytosol] + H+ [periplasm] => Calcium [periplasm] + H+ [cytosol]
   Genes: ECs1721

14. Calcium / sodium antiporter (1:1)
   Calcium [cytosol] + Sodium [periplasm] <=> Calcium [periplasm] + Sodium [cytosol]
   Genes: ECs4075

15. Chloride transport out via proton antiport (2:1) (periplasm)
   2 Chloride [periplasm] + H+ [cytosol] => 2 Chloride [cytosol] + H+ [periplasm]
   Genes: ECs0159 or ECs2298

16. Coprogen(Fe(III)) reductase
   2 Coprogen + FADH2 => 2 Coprogen unloaded (no Fe(III)) + FAD + 2 Fe2+ + 2 H+  (cytosol)

17. Coprogen unloaded secretion
   Coprogen unloaded (no Fe(III)) [cytosol] + H+ [periplasm] => Coprogen unloaded (no Fe(III)) [periplasm] + H+ [cytosol]

18. Coprogen unloaded secretion (extracellular)
   Coprogen unloaded (no Fe(III)) [periplasm] + H+ [periplasm] => Coprogen unloaded (no Fe(III)) [extracellular space] + H+ [cytosol]

19. Coprogen Fe-loading reaction (spontaneaous)
   Coprogen unloaded (no Fe(III)) + Iron (Fe3+) => Coprogen  (extracellular space)
   Genes: none (spontaneous)

20. Coprogen(Fe(III)) reductase
   2 Coprogen + Reduced FMN => 2 Coprogen unloaded (no Fe(III)) + 2 Fe2+ + FMN + 2 H+  (cytosol)

21. Coprogen(Fe(III)) reductase
   2 Coprogen + Reduced riboflavin => 2 Coprogen unloaded (no Fe(III)) + 2 Fe2+ + 2 H+ + Riboflavin  (cytosol)

22. Copper (Cu +1) ABC transporter (periplasm), EC 3.6.3.54
   ATP [cytosol] + Cu+ [cytosol] + H2O [cytosol] => ADP [cytosol] + Cu+ [periplasm] + H+ [cytosol] + Phosphate [cytosol]
   Genes: ECs0537

23. Cuprous Oxidase (Cu+1), EC 1.16.3
   4 Cu+ + 4 H+ + O2 => 4 Copper + 2 H2O  (periplasm)
   Genes: ECs0127

24. Copper transport in via permease (no H+)
   Copper [periplasm] => Copper [cytosol]
   Genes: ECs3928

25. Copper (Cu+2) ABC transporter (periplasm), EC 3.6.3.4
   ATP [cytosol] + Copper [cytosol] + H2O [cytosol] => ADP [cytosol] + Copper [periplasm] + H+ [cytosol] + Phosphate [cytosol]
   Genes: ECs4318

26. Cyanide sulfurtransferase (periplasmic), EC 2.8.1.1
   Hydrogen cyanide + Thiosulfate => H+ + Sulfite + Thiocyanate  (periplasm)
   Genes: ECs1885

27. Ferric 2,3-dihydroxybenzoylserine transport via ABC system (periplasm)
   ATP [cytosol] + Ferric 2,3-dihydroxybenzoylserine [periplasm] + H2O [cytosol] => ADP [cytosol] + Ferric 2,3-dihydroxybenzoylserine [cytosol] + H+ [cytosol] + Phosphate [cytosol]
   Genes: ECs0631 and ECs0627 and ECs0629 and ECs0628

28. Release of Fe(III) from ferric 2,3-dihydroxybenzoylserine
   Ferric 2,3-dihydroxybenzoylserine => 2,3-dihydroxybenzoylserine + Iron (Fe3+)  (cytosol)

29. Ferric-dicitrate transport via ABC system (periplasm)
   ATP [cytosol] + Fe(III)hydroxamate [periplasm] + H2O [cytosol] => ADP [cytosol] + Fe(III)hydroxamate [cytosol] + H+ [cytosol] + Phosphate [cytosol]
   Genes: ECs0157 and ECs0155 and ECs0156

30. Fe(III)hydroxamate reductase
   FADH2 + 2 Fe(III)hydroxamate => FAD + 2 Fe2+ + 2 Fe(III)hydoxamate, unloaded + 2 H+  (cytosol)

31. Fe(III)hydroxamate unloaded secretion
   Fe(III)hydoxamate, unloaded [cytosol] + H+ [periplasm] => Fe(III)hydoxamate, unloaded [periplasm] + H+ [cytosol]

32. Fe(III)hydroxamate unloaded secretion (extracellular)
   Fe(III)hydoxamate, unloaded [periplasm] + H+ [periplasm] => Fe(III)hydoxamate, unloaded [extracellular space] + H+ [cytosol]

33. Fe(III) hydroxamate Fe-loading reaction (spontaneaous)
   Iron (Fe3+) + Fe(III)hydoxamate, unloaded => Fe(III)hydroxamate  (extracellular space)
   Genes: none (spontaneous)

34. Fe(III)hydroxamate reductase
   2 Fe(III)hydroxamate + Reduced FMN => 2 Fe2+ + 2 Fe(III)hydoxamate, unloaded + FMN + 2 H+  (cytosol)

35. Fe(III)hydroxamate reductase
   2 Fe(III)hydroxamate + Reduced riboflavin => 2 Fe2+ + 2 Fe(III)hydoxamate, unloaded + 2 H+ + Riboflavin  (cytosol)

36. Ferrichrome transport via ABC system (periplasm), EC 3.6.3.34
   ATP [cytosol] + Ferrichrome [periplasm] + H2O [cytosol] => ADP [cytosol] + Ferrichrome [cytosol] + H+ [cytosol] + Phosphate [cytosol]
   Genes: ECs0157 and ECs0155 and ECs0156

37. Ferrichrome reductase
   FADH2 + 2 Ferrichrome => FAD + 2 Fe2+ + 2 Ferrichrome minus Fe(III) + 2 H+  (cytosol)

38. Ferrichrome (minus Fe) secretion (to periplasm)
   Ferrichrome minus Fe(III) [cytosol] + H+ [periplasm] => Ferrichrome minus Fe(III) [periplasm] + H+ [cytosol]

39. Ferrichrome (minus Fe) secretion (to extracellular)
   Ferrichrome minus Fe(III) [periplasm] + H+ [periplasm] => Ferrichrome minus Fe(III) [extracellular space] + H+ [cytosol]

40. Ferrichrome Fe(III)-loading reaction (spontaneous)
   Iron (Fe3+) + Ferrichrome minus Fe(III) => Ferrichrome  (extracellular space)
   Genes: none (spontaneous)

41. Ferrichrome reductase
   2 Ferrichrome + Reduced FMN => 2 Fe2+ + 2 Ferrichrome minus Fe(III) + FMN + 2 H+  (cytosol)

42. Ferrichrome reductase
   2 Ferrichrome + Reduced riboflavin => 2 Fe2+ + 2 Ferrichrome minus Fe(III) + 2 H+ + Riboflavin  (cytosol)

43. Fe-enterobactin transport via ABC system (periplasm), EC 3.6.3.34
   ATP [cytosol] + Fe-enterobactin [periplasm] + H2O [cytosol] => ADP [cytosol] + Fe-enterobactin [cytosol] + H+ [cytosol] + Phosphate [cytosol]
   Genes: ECs0631 and ECs0627 and ECs0629 and ECs0628

44. Enterochelin Esterase (Fe containing)
   Fe-enterobactin + 3 H2O => 3 2,3-dihydroxybenzoylserine + Iron (Fe3+) + 3 H+  (cytosol)
   Genes: ECs0624

45. Fe-enterobactin reduction (Fe(III)-unloading)
   FADH2 + 2 Fe-enterobactin => 2 Enterochelin + FAD + 2 Fe2+ + 2 H+  (cytosol)

46. Enterochelin Esterase, EC 3.1.1
   Enterochelin + 3 H2O => 3 2,3-dihydroxybenzoylserine + 3 H+  (cytosol)
   Genes: ECs0624

47. Glycosyl transferase
   Enterochelin + UDPglucose => Enterobactin monoglycosylated + H+ + UDP  (cytosol)
   Genes: ECs1370

48. Glycosyl transferase
   Enterobactin monoglycosylated + UDPglucose => H+ + Salmochelin-S4 + UDP  (cytosol)
   Genes: ECs1370

49. Enterobactin hydrolase
   Enterochelin + H2O => 2-3-dihydroxybenzoylserine trimer  (cytosol)
   Genes: iroD or ECs0624

50. Fe-enterobactin reduction (Fe(III)-unloading)
   2 Fe-enterobactin + Reduced FMN => 2 Enterochelin + 2 Fe2+ + FMN + 2 H+  (cytosol)

51. Fe-enterobactin reduction (Fe(III)-unloading)
   2 Fe-enterobactin + Reduced riboflavin => 2 Enterochelin + 2 Fe2+ + 2 H+ + Riboflavin  (cytosol)

52. Enterochelin transport (secretion periplasm)
   Enterochelin [periplasm] + H+ [periplasm] => Enterochelin [extracellular space] + H+ [cytosol]
   Genes: ECs3923

53. Enterobactin Fe(III) binding (spontaneous)
   Enterochelin + Iron (Fe3+) => Fe-enterobactin  (extracellular space)
   Genes: none (spontaneous)

54. Ferroxamine transport via ABC system (periplasm)
   ATP [cytosol] + Generic ferrioxamine-Fe-III [periplasm] + H2O [cytosol] => ADP [cytosol] + Generic ferrioxamine-Fe-III [cytosol] + H+ [cytosol] + Phosphate [cytosol]
   Genes: ECs0157 and ECs0155 and ECs0156

55. Ferroxamine reductase
   FADH2 + 2 Generic ferrioxamine-Fe-III => FAD + 2 Fe2+ + 2 Ferroxamine minus Fe(3) + 2 H+  (cytosol)
   Genes: ECs5327

56. Ferroxamine (minus Fe3) secretion (to periplasm)
   Ferroxamine minus Fe(3) [cytosol] + H+ [periplasm] => Ferroxamine minus Fe(3) [periplasm] + H+ [cytosol]

57. Ferroxamine (minus Fe3) secretion (to extracellular)
   Ferroxamine minus Fe(3) [periplasm] + H+ [periplasm] => Ferroxamine minus Fe(3) [extracellular space] + H+ [cytosol]

58. Ferroxamine Fe3-loading reaction (spontaneous)
   Iron (Fe3+) + Ferroxamine minus Fe(3) => Generic ferrioxamine-Fe-III  (extracellular space)
   Genes: none (spontaneous)

59. Ferroxamine reductase
   2 Generic ferrioxamine-Fe-III + Reduced FMN => 2 Fe2+ + 2 Ferroxamine minus Fe(3) + FMN + 2 H+  (cytosol)
   Genes: ECs5327

60. Ferroxamine reductase
   2 Generic ferrioxamine-Fe-III + Reduced riboflavin => 2 Fe2+ + 2 Ferroxamine minus Fe(3) + 2 H+ + Riboflavin  (cytosol)
   Genes: ECs5327

61. Hydrogen sulfide oxidation
   Hydrogen sulfide + 2 O2 => 2 H+ + Sulfate  (cytosol)

62. Mercury (Hg+2) ABC transporter (periplasm)
   ATP [cytosol] + H2O [cytosol] + Mercury charged 2 [cytosol] => ADP [cytosol] + H+ [cytosol] + Mercury charged 2 [periplasm] + Phosphate [cytosol]
   Genes: ECs4318

63. Mercury (Hg+2) transport out via proton antiport (periplasm)
   H+ [periplasm] + Mercury charged 2 [cytosol] => H+ [cytosol] + Mercury charged 2 [periplasm]
   Genes: ECs4840

64. FMNH2-dependent monooxygenase, EC 1.14.14.5
   Reduced FMN + Isethionic acid + O2 => FMN + Glycolaldehyde + H2O + H+ + Sulfite  (cytosol)
   Genes: ECs1018

65. FMNH2-dependent monooxygenase (methanesulfonate), EC 1.14.14.34, 1.14.14.5
   Reduced FMN + Methanesulfonate + O2 => Formaldehyde + FMN + H2O + H+ + Sulfite  (cytosol)
   Genes: ECs1018

66. FMNH2-dependent monooxygenase (ethanesulfonate)
   Ethanesulfonate + Reduced FMN + O2 => Acetaldehyde + FMN + H2O + H+ + Sulfite  (cytosol)
   Genes: ECs1018

67. FMNH2-dependent monooxygenase (butanesulfonate), EC 1.14.14.5
   Butanesulfonate + Reduced FMN + O2 => Butanal + FMN + H2O + H+ + Sulfite  (cytosol)
   Genes: ECs1018

68. FMNH2-dependent monooxygenase (sulfoacetate)
   Reduced FMN + O2 + Sulfoacetate => FMN + Glyoxylate + H2O + H+ + Sulfite  (cytosol)
   Genes: ECs1018

69. Magnesium (Mg+2) transport in/out via proton antiport (periplasm)
   2 H+ [cytosol] + Magnesium [periplasm] <=> 2 H+ [periplasm] + Magnesium [cytosol]

70. Magnesium (+2) transport in via diffusion
   Magnesium [periplasm] => Magnesium [cytosol]
   Genes: ECs4746

71. Magnesium (Mg+2) ABC transporter (ubtake, periplasm), EC 3.6.3.2
   ATP [cytosol] + H2O [cytosol] + Magnesium [periplasm] => ADP [cytosol] + H+ [cytosol] + Magnesium [cytosol] + Phosphate [cytosol]
   Genes: ECs5219

72. Nitrious oxide transport (diffusion)
   Nitrous oxide [periplasm] <=> Nitrous oxide [cytosol]
   Genes: none (spontaneous)

73. Molybdate transport via ABC system (periplasm), EC 3.6.3.29
   ATP [cytosol] + H2O [cytosol] + Molybdate [periplasm] => ADP [cytosol] + H+ [cytosol] + Molybdate [cytosol] + Phosphate [cytosol]
   Genes: (ECs0791 and ECs0792 and ECs0793) or (ECs3293 and ECs3295 and ECs3294 and ECs4842) or (ECs3293 and ECs3296 and ECs3295 and ECs3294)

74. Sodium proton antiporter (H:NA is 1.5) (periplasm)
   3 H+ [periplasm] + 2 Sodium [cytosol] => 3 H+ [cytosol] + 2 Sodium [periplasm]
   Genes: ECs1681

75. Sodium proton antiporter (H:NA is 2) (periplasm)
   2 H+ [periplasm] + Sodium [cytosol] => 2 H+ [cytosol] + Sodium [periplasm]
   Genes: ECs0017

76. Sodium transport out via proton antiport (cytoplasm to periplasm)
   H+ [periplasm] + Sodium [cytosol] => H+ [cytosol] + Sodium [periplasm]
   Genes: ECs0922 or ECs1721

77. Ammonia reversible transport (periplasm)
   Ammonium [periplasm] <=> Ammonium [cytosol]
   Genes: ECs0505 (can also be spontaneous)

78. NO transport (diffusion)
   Nitric oxide [periplasm] <=> Nitric oxide [cytosol]
   Genes: none (spontaneous)

79. O2 transport via diffusion (periplasm)
   O2 [periplasm] <=> O2 [cytosol]
   Genes: none (spontaneous)

80. Phosphate reversible transport via symport (periplasm)
   H+ [periplasm] + Phosphate [periplasm] <=> H+ [cytosol] + Phosphate [cytosol]
   Genes: ECs4365 or ECs3872

81. Phosphate transport via ABC system (uptake, periplasm), EC 3.6.3.27
   ATP [cytosol] + H2O [cytosol] + Phosphate [periplasm] => ADP [cytosol] + H+ [cytosol] + 2 Phosphate [cytosol]
   Genes: ECs4662 and ECs4661 and ECs4663 and ECs4664

82. Sulfate transport in via proton symport (periplasm to cytoplasm)
   H+ [periplasm] + Sulfate [periplasm] => H+ [cytosol] + Sulfate [cytosol]
   Genes: ECs1711

83. Selenate transport via proton symport (periplasm)
   2 H+ [periplasm] + Selenate [periplasm] => 2 H+ [cytosol] + Selenate [cytosol]
   Genes: ECs3293 and ECs3296 and ECs3295 and ECs3294

84. Selenite transport via proton symport (periplasm)
   H+ [periplasm] + Selenite [periplasm] => H+ [cytosol] + Selenite [cytosol]
   Genes: ECs3293 and ECs3296 and ECs3295 and ECs3294

85. Selenate glutathione reductase
   4 Reduced glutathione + 2 H+ + Selenite => Selenodiglutathione + Oxidized glutathione + 3 H2O  (cytosol)

86. Selenate glutathione reductase II
   Selenodiglutathione + H+ + NADPH => Glutathiolselenolate + Reduced glutathione + NADP+  (cytosol)

87. Selenate glutathione reductase III
   Glutathiolselenolate + NADPH => Reduced glutathione + NADP+ + Selenide  (cytosol)

88. Arsenate reductase, EC 1.20.4.1
   Arsenate + 2 Reduced glutathione => Arsenite + Oxidized glutathione + H2O  (cytosol)
   Genes: ECs4375 and ECs1442

89. Sulfate transport via ABC system (periplasm), EC 3.6.3.25
   ATP [cytosol] + H2O [cytosol] + Sulfate [periplasm] => ADP [cytosol] + H+ [cytosol] + Phosphate [cytosol] + Sulfate [cytosol]
   Genes: (ECs3293 and ECs3296 and ECs3295 and ECs3294) or (ECs0791 and ECs0792 and ECs0793) or (ECs3293 and ECs3295 and ECs3294 and ECs4842)

90. Tungstate transport via ABC system (periplasm), EC 3.6.3.55
   ATP [cytosol] + H2O [cytosol] + Tungstate [periplasm] => ADP [cytosol] + H+ [cytosol] + Phosphate [cytosol] + Tungstate [cytosol]
   Genes: ECs0791 and ECs0792 and ECs0793

91. Thiosulfate transport via ABC system (periplasm), EC 3.6.3.25
   ATP [cytosol] + H2O [cytosol] + Thiosulfate [periplasm] => ADP [cytosol] + H+ [cytosol] + Phosphate [cytosol] + Thiosulfate [cytosol]
   Genes: (ECs3293 and ECs3296 and ECs3295 and ECs3294) or (ECs3293 and ECs3295 and ECs3294 and ECs4842)

92. SO2 transport via diffusion (periplasm)
   Sulfur dioxide [periplasm] <=> Sulfur dioxide [cytosol]
   Genes: none (spontaneous)

93. Salmochelin S4 Fe III binding spontaneous
   Iron (Fe3+) + Salmochelin-S4 => Salmochelin-S4-Fe-III  (extracellular space)
   Genes: none (spontaneous)

94. Salmochelin s2 Fe III sequestration
   Iron (Fe3+) + Salmochelin-S2 => Salmochelin-S2-Fe-III  (extracellular space)
   Genes: none (spontaneous)

95. Salmochelin S4 Fe III transport via ABC system periplasm
   ATP [cytosol] + H2O [cytosol] + Salmochelin-S4-Fe-III [periplasm] => ADP [cytosol] + H+ [cytosol] + Phosphate [cytosol] + Salmochelin-S4-Fe-III [cytosol]
   Genes: ECs0631 and ECs0627 and ECs0629 and ECs0628

96. Salmochelin S4 Fe III reduction Fe III unloading
   Reduced FMN + 2 Salmochelin-S4-Fe-III => 2 Fe2+ + FMN + 2 H+ + 2 Salmochelin-S4  (cytosol)
   Genes: iroD

97. Salmochelin S4 Fe III reduction Fe III unloading
   Reduced riboflavin + 2 Salmochelin-S4-Fe-III => 2 Fe2+ + 2 H+ + Riboflavin + 2 Salmochelin-S4  (cytosol)
   Genes: iroD

98. Salmochelin S4 Fe III reduction Fe III unloading
   FADH2 + 2 Salmochelin-S4-Fe-III => FAD + 2 Fe2+ + 2 H+ + 2 Salmochelin-S4  (cytosol)
   Genes: iroD

99. Salmochelin s2 Fe III transport via ABC system periplasm
   ATP [cytosol] + H2O [cytosol] + Salmochelin-S2-Fe-III [periplasm] => ADP [cytosol] + H+ [cytosol] + Phosphate [cytosol] + Salmochelin-S2-Fe-III [cytosol]
   Genes: ECs0631 and ECs0627 and ECs0629 and ECs0628

100. Salmochelin s2 Fe III reduction and offloading
   FADH2 + 2 Salmochelin-S2-Fe-III => FAD + 2 Fe2+ + 2 H+ + 2 Salmochelin-S2  (cytosol)
   Genes: iroD

101. Salmochelin s2 hydrolase
   H2O + Salmochelin-S2 => Salmochelin-S1 + Salmochelin-SX  (cytosol)
   Genes: iroD

102. Salmochelin s1 hydrolase
   H2O + Salmochelin-S1 => 2,3-dihydroxybenzoylserine + Salmochelin-SX  (cytosol)
   Genes: iroD

103. Salmochelin s2 Fe III reduction and offloading
   Reduced FMN + 2 Salmochelin-S2-Fe-III => 2 Fe2+ + FMN + 2 H+ + 2 Salmochelin-S2  (cytosol)
   Genes: iroD

104. Salmochelin s2 Fe III reduction and offloading
   Reduced riboflavin + 2 Salmochelin-S2-Fe-III => 2 Fe2+ + 2 H+ + Riboflavin + 2 Salmochelin-S2  (cytosol)
   Genes: iroD

105. Cadmium (Cd+2) ABC transporter (periplasm), EC 3.6.3.46, 3.6.3.3
   ATP [cytosol] + Cadmium [cytosol] + H2O [cytosol] => ADP [cytosol] + Cadmium [periplasm] + H+ [cytosol] + Phosphate [cytosol]
   Genes: ECs4318

106. Cadmium (+2) transport in via permease (no H+)
   Cadmium [periplasm] => Cadmium [cytosol]
   Genes: ECs3928

107. Cadmium (Cd+2) transport out via proton antiport (periplasm)
   Cadmium [cytosol] + H+ [periplasm] => Cadmium [periplasm] + H+ [cytosol]
   Genes: ECs4840 or ECs0780

108. Cobalt (Co+2) ABC transporter (periplasm)
   ATP [cytosol] + Co2+ [cytosol] + H2O [cytosol] => ADP [cytosol] + Co2+ [periplasm] + H+ [cytosol] + Phosphate [cytosol]
   Genes: ECs4318

109. Cobalt transport in via permease (no H+)
   Co2+ [periplasm] => Co2+ [cytosol]
   Genes: ECs3928 or ECs4746

110. Cobalt (Co+2) transport out via proton antiport (periplasm)
   Co2+ [cytosol] + H+ [periplasm] => Co2+ [periplasm] + H+ [cytosol]
   Genes: ECs0780 or ECs4840

111. Potassium ABC transporter (periplasm), EC 3.6.3.10, 3.6.3.12
   ATP [cytosol] + H2O [cytosol] + Potassium [periplasm] => ADP [cytosol] + H+ [cytosol] + Potassium [cytosol] + Phosphate [cytosol]
   Genes: ECs0726 and ECs0725 and ECs0724

112. Potassium transport out via proton antiport (periplasm)
   H+ [periplasm] + Potassium [cytosol] => H+ [cytosol] + Potassium [periplasm]
   Genes: ECs1721 or ECs0922 or ECs4201 or ECs0050

113. Potassium transport in via proton symport (periplasm)
   H+ [periplasm] + Potassium [periplasm] => H+ [cytosol] + Potassium [cytosol]
   Genes: (ECs1868 and ECs4155 and ECs4777) or ECs1750 or ECs4689

114. Manganese (Mn+2) transport out via proton antiport (periplasm)
   H+ [periplasm] + Manganese [cytosol] => H+ [cytosol] + Manganese [periplasm]
   Genes: ECs4840 or ECs0780

115. Manganese transport in via permease (no H+)
   Manganese [periplasm] => Manganese [cytosol]
   Genes: ECs3928

116. Nickle (Ni+2) ABC transporter (periplasm), EC 3.6.3.24
   ATP [cytosol] + H2O [cytosol] + Nickel [cytosol] => ADP [cytosol] + H+ [cytosol] + Nickel [periplasm] + Phosphate [cytosol]
   Genes: ECs4318

117. Nickel (+2) transport in via permease (no H+)
   Nickel [periplasm] => Nickel [cytosol]
   Genes: ECs4746

118. Nickle (Ni+2) transport out via proton antiport (periplasm)
   H+ [periplasm] + Nickel [cytosol] => H+ [cytosol] + Nickel [periplasm]
   Genes: ECs4840 or ECs0780

119. Nickel transport via ABC system (uptake, periplasm), EC 3.6.3.24
   ATP [cytosol] + H2O [cytosol] + Nickel [periplasm] => ADP [cytosol] + H+ [cytosol] + Nickel [cytosol] + Phosphate [cytosol]
   Genes: (ECs4343 and ECs4344 and ECs4345 and ECs4346 and ECs4347) or ECs5219

120. Nitrite transport in via proton symport, reversible (periplasm)
   H+ [periplasm] + Nitrite [periplasm] <=> H+ [cytosol] + Nitrite [cytosol]
   Genes: ECs4218 or ECs1728

121. Nitrate transport in via nitrite antiport (periplasm)
   Nitrite [cytosol] + Nitrate [periplasm] => Nitrite [periplasm] + Nitrate [cytosol]
   Genes: ECs1728

122. Zinc (Zn+2) ABC transporter, efflux (periplasm), EC 3.6.3.5
   ATP [cytosol] + H2O [cytosol] + Zinc [cytosol] => ADP [cytosol] + H+ [cytosol] + Phosphate [cytosol] + Zinc [periplasm]
   Genes: ECs4318

123. Zinc transport in via permease (no H+)
   Zinc [periplasm] => Zinc [cytosol]
   Genes: ECs3928

124. Zinc (Zn+2) transport out via proton antiport (periplasm)
   H+ [periplasm] + Zinc [cytosol] => H+ [cytosol] + Zinc [periplasm]
   Genes: ECs4840 or ECs0780

125. Zinc (Zn+2) transport via ABC system (periplasm), EC 3.6.3.5
   ATP [cytosol] + H2O [cytosol] + Zinc [periplasm] => ADP [cytosol] + H+ [cytosol] + Phosphate [cytosol] + Zinc [cytosol]
   Genes: ECs2567 and ECs2569 and ECs2568

Subsystem: Inorganic Ion Transport and Metabolism